L-threonine degradation via oxydo-reductase pathway in Shewanella baltica (strain OS223)

Class: Amino-acid degradation

Sub-pathway: glycine from L-threonine
Step 1 of 2: L-threonine 3-dehydrogenase, gene tdh (Sbal223_4286), UniProt B8EDS6, EC 1.1.1.103
  L-threonine + NAD(+) = (2S)-2-amino-3-oxobutanoate + NADH + H(+) [RHEA:13161]
  Cofactors: Zn(2+)
  Location: Cytoplasm
  Evidence for the pathway: by sequence model
